Complex: AP2 adaptor complex
Organism: Mammalia
Source: CORUM 5.0

Subunits:
- AP2B1
- Ap2a2
- Ap2m1
- Ap2s1